Organism: Saccharomyces cerevisiae S288C
Source: CYC2008 curated catalogue

Subunits:
1. FUS3
2. STE11
3. STE5
4. STE7

Method: Two-hybrid,Co-purification
References: PMID 8062390

Complex: STE5-MAPK complex